Organism: Mycobacterium marinum (strain ATCC BAA-535 / M)

Sub-pathway: acetyl-CoA from acetate
Step 1 of 2: Acetate kinase, gene ackA (MMAR_0711), UniProt B2HPZ3, EC 2.7.2.1
  acetate + ATP = acetyl phosphate + ADP [RHEA:11352]
  Cofactors: Mg(2+), Mn(2+)
  Location: Cytoplasm
  Evidence for the pathway: by sequence model

Pathway: acetyl-CoA biosynthesis (metabolic intermediate biosynthesis) in Mycobacterium marinum (strain ATCC BAA-535 / M).
